TGF-β (TGF-beta receptor type-1, TGFBR1, UniProt P36897)

Organism: Homo sapiens
EC: 2.7.11.30

Function
On ligand binding, forms a receptor complex consisting of two type II and two type I transmembrane serine/threonine kinases. Type II receptors phosphorylate and activate type I receptors which autophosphorylate, then bind and activate SMAD transcriptional regulators. Receptor for TGF-beta

Reactions it takes part in
TGF-β + Vinculin => MMP-9